Regulon: FapR regulon
Organism: Bacillus subtilis subsp. subtilis str. 168
Source: RegPrecise 3
Regulator type: Transcription factor
Regulation mode: repressor
Size: 10 genes in 5 operons
Method: comparative genomics reconstruction; positions are relative to the first gene's start codon
Biological process: Fatty acid biosynthesis
Effector: Malonyl-CoA
Regulator family: FapR
Regulator locus tag: BSU15880
Regulog: FapR - Bacillales

Regulated operons:
Operon fabHB
  Site: TTTTTAGTACCAGATA at -58 (score 4.6)
  fabHB (BSU10170): 3-oxoacyl-[acyl-carrier-protein] synthase III (EC 2.3.1.41)
Operon fabHA-fabF
  Site: GAATTAGTACCTGATA at -77 (score 4.5)
  fabHA (BSU11330): 3-oxoacyl-[acyl-carrier-protein] synthase, KASIII (EC 2.3.1.41)
  fabF (BSU11340): 3-oxoacyl-[acyl-carrier-protein] synthase, KASII (EC 2.3.1.41)
Operon fapR-plsX-fabD-fabG-acpA
  Site: CTATTAGTACCTAGTC at -41 (score 4.6)
  fapR (BSU15880): Transcriptional regulator of fatty acid biosynthesis
  plsX (BSU15890): Fatty acid/phospholipid synthesis protein
  fabD (BSU15900): Malonyl CoA-acyl carrier protein transacylase (EC 2.3.1.39)
  fabG (BSU15910): 3-oxoacyl-[acyl-carrier protein] reductase (EC 1.1.1.100)
  acpA (BSU15920): Acyl carrier protein
Operon fabI
  Site: GATCAGGTACTAATAC at -50 (score 4.4)
  fabI (BSU11720): Enoyl-[acyl-carrier-protein] reductase [NADH] (EC 1.3.1.9)
Operon plsC
  Site: AAATTAGTACCAGGTA at -79 (score 4.7)
  plsC (BSU09540): 1-acyl-sn-glycerol-3-phosphate acyltransferase (EC 2.3.1.51)
